CoA,glutathione:NADP+ oxidoreductase (disulfide-forming)
KEGG reaction R05714
Also called: NADPH:CoA-glutathione oxidoreductase

Equation
CoA + Glutathione + NADP+ <=> CoA-glutathione + NADPH + H+

Compounds
NADPH (C00005, C21H30N7O17P3)
NADP+ (C00006, C21H29N7O17P3)
CoA (C00010, C21H36N7O16P3S)
Glutathione (C00051, C10H17N3O6S)
H+ (C00080, H)
CoA-glutathione (C00920, C31H51N10O22P3S2)

Substrate-product pairs
NADPH / NADP+ (RC00001)
CoA / CoA-glutathione (RC00011)
Glutathione / CoA-glutathione (RC00011)

Enzymes
CoA-glutathione reductase (EC 1.8.1.10)

Cross-references
RHEA: 14620
